Relations of Homo sapiens OR4S1 in Comparative Toxicogenomics Database, through Pathway Commons

OR4S1 is affected by aflatoxin B1 [PMID 27153756]; benzo[a]pyrene [PMID 27901495]; pentanal [PMID 26079696]; valproic acid [PMID 29154799].